Malonyl-CoA biosynthesis in Pseudomonas fluorescens (strain ATCC BAA-477 / NRRL B-23932 / Pf-5)

Class: Lipid metabolism

Sub-pathway: malonyl-CoA from acetyl-CoA
Step 1 of 1: Acetyl-coenzyme A carboxylase carboxyl transferase subunit alpha, gene accA (PFL_1192), UniProt Q4KHG0, EC 2.1.3.15
  N(6)-carboxybiotinyl-L-lysyl-[protein] + acetyl-CoA = N(6)-biotinyl-L-lysyl-[protein] + malonyl-CoA [RHEA:54728]
  Location: Cytoplasm
  Evidence for the pathway: by sequence model
Step 1 of 1: Acetyl-coenzyme A carboxylase carboxyl transferase subunit beta, gene accD (PFL_2073), UniProt Q4KEZ8, EC 2.1.3.15
  N(6)-carboxybiotinyl-L-lysyl-[protein] + acetyl-CoA = N(6)-biotinyl-L-lysyl-[protein] + malonyl-CoA [RHEA:54728]
  Cofactors: Zn(2+)
  Location: Cytoplasm
  Evidence for the pathway: by sequence model
